Possible Homo sapiens genes, matched automatically to the figure's text: TRIM54, CAVIN4, MPL

Caption: Schematic pathway of cell wall peptidoglycan metabolism adapted from Mengin-Lecreulx et al. . Enzymes MurC, MurD and MurE are involved in de novo synthesis of the bacterial cell wall peptidoglycan. In Gram-negative bacteria, it is estimated that ∼30–60% of the peptidoglycan is recycled, and involves the enzyme Mpl.
Paper: Structure and Function of the First Full-Length Murein Peptide Ligase (Mpl) Cell Wall Recycling Protein. Debanu Das, et al. PLoS One. 2011;6(3):e17624. PMC3060825, F1
Pathway figure: Structure and Function of the First Full-Length Murein Peptide Ligase (Mpl) Cell Wall Recycling Protein
